Pathway: hydrogen sulfide biosynthesis
Organism: Aquifex aeolicus (strain VF5)

Class: Sulfur metabolism

Sub-pathway: sulfite from sulfate
Step 1 of 3: Probable bifunctional SAT/APS kinase, gene sat/cysC (aq_1081), UniProt O67174, EC 2.7.7.4, 2.7.1.25
  sulfate + ATP + H(+) = adenosine 5'-phosphosulfate + diphosphate [RHEA:18133]
  adenosine 5'-phosphosulfate + ATP = 3'-phosphoadenylyl sulfate + ADP + H(+) [RHEA:24152]
Step 2 of 3: Probable bifunctional SAT/APS kinase, gene sat/cysC (aq_1081), UniProt O67174, EC 2.7.7.4, 2.7.1.25
  sulfate + ATP + H(+) = adenosine 5'-phosphosulfate + diphosphate [RHEA:18133]
  adenosine 5'-phosphosulfate + ATP = 3'-phosphoadenylyl sulfate + ADP + H(+) [RHEA:24152]
